One subsystem of OptFlux repository model iAC560, a genome-scale metabolic model of Leishmania major strain Friedlin: 1 reaction and 1 gene.

- ATP + Biotin + H → Biotinyl 5 AMP + Diphosphate in the cytosol. Biotin:CoA ligase (AMP-forming) (EC 6.3.4.15), encoded by LmjF31.1070.

Subsystem: *Biotin Metabolism